Ortholog: AT-rich interactive domain-containing protein 3
KEGG ortholog K25856
Symbol: ARID3

Functional classification:
- KEGG Orthology (KO) > Brite Hierarchies > Protein families: genetic information processing > Transcription factors
- Transcription factors > Eukaryotic type > Helix-turn-helix > ARID

Genes in model organisms:
- Homo sapiens (human): ARID3B, ARID3C, ARID3A
- Mus musculus (house mouse): Arid3a, Arid3c, Arid3b
- Drosophila melanogaster (fruit fly): retn
- Caenorhabditis elegans (nematode): cfi-1
- Rattus norvegicus (rat): Arid3a, Arid3b, Arid3c
- Danio rerio (zebrafish): si:dkey-205h23.1, arid3a, arid3c, arid3b

References:
- Herrscher RF et al. The immunoglobulin heavy-chain matrix-associating regions are bound by Bright: a B cell-specific trans-activator that describes a new DNA-binding protein family. Genes Dev 9:3067-82 (1995) PMID:8543152
- Kim D et al. REKLES is an ARID3-restricted multifunctional domain. J Biol Chem 282:15768-77 (2007) doi:10.1074/jbc.M700397200
